Inhibition, Inducible Nitric Oxide Synthase by Metabolite CGA 265307 leads to Induction, Sustained Hepatotoxicity
Key event relationship 159, AOP-Wiki
Upstream event: Inhibition, Inducible Nitric Oxide Synthase by Metabolite CGA 265307
Downstream event: Induction, Sustained Hepatotoxicity

Part of:
- Inhibition of iNOS, hepatotoxicity, and regenerative proliferation leading to liver tumors (AOP 32)